The Links between FTO and Colon Cancer
A Review on Dietary Intervention in Obesity Associated Colon Cancer. N H Roslan, et al. Asian Pac J Cancer Prev. 2019;20(5):1309-1319. PMC6857900, F3

The Links between FTO and Colon Cancer. Over-expression of FTO protein could increase incidence of colon cancer through both obesity dependent and independent pathways. FTO increases food intake through satiety hormone leptin, causing obesity. In independent obesity associated pathway, FTO can initiate cellular signalling molecules STAT3, cyclin D1 and MMPs to increase cancer incidence. FTO, Fat mass and obesity associated; STAT3, signal transducer and activator of transcription 3; MMPs, matrix metalloproteinase; NPY, neuropeptide Y. (Adapted from Chen et al., 2013)

Automatic matches of the figure's words to Homo sapiens gene names (unchecked): FTO, NPY, STAT3, CCND1
Automatic matches of the figure's words to Mus musculus gene names (unchecked): Fto, Npy, Stat3, Ccnd1
